Category: T-cell receptor
Organism: Homo sapiens
Source: SignaLink pathway

Members (122):
ADCY5, ADCY6, AKT3, ARRB1, ARRB2, B0LPE5, BAD, BCL10, BCL2L1, CAMP, CARD11, CBL, CBLB, CCR5, CD247, CD28, CD3D, CD3E, CD3G, CD4, CDC42, CDKN1A, CHUK, CRK, CRKL, CSK, CTLA4, CTNNB1, CXCR4, CYC1, DLG1, DOCK2, ELMO1, FGR, FOS, FOXO3, GAB2, GADD45A, GNAI1, GNAI2, GNAI3, GNB5, GNG4, GRK2, GRK3, GRK4, GRK5, GRK6, GSK3B, HCK
IKBKB, IKBKG, ITK, JAK3, JUN, LAT, LCK, LCP2, LYN, MALT1, MAP2K2, MAP2K4, MAP2K7, MAP3K1, MAP3K7, MAP3K8, MAPK1, MAPK14, MAPK3, NCF1, NCK1, NFATC2, NFKB1, NFKBIA, NFKBIB, NOX4, PAG1, PAK1, PARD3, PDCD1, PIK3R1, PLCB3, PLCG1, PREX1, PRKACA, PRKACB, PRKACG, PRKCB, PRKCD, PRKCQ, PRKCZ, PRKX, PTEN, PTK2, PTK2B, PTPA, PTPN11, PTPN6, PXN, Q68D39
Q6FHA6, Q96EV4, RASA1, RASGRP1, RHOA, ROCK1, ROCK2, RPS6KA1, SH3BP2, SHC1, SIT1, SOS1, SRC, STAT1, STAT2, STAT3, STAT5B, TIAM1, TRBV7-9, VAV1, VAV3, ZAP70